# ROBO2
Organism: Homo sapiens
Protein name: Roundabout homolog 2

Ligands in cell-cell communication lists:
SLIT2 (Slit homolog 2 protein): listed by Baccin 2019 (via LIANA), CellChatDB v2, CellPhoneDB v5, CellTalkDB, Cellinker (via LIANA), ConnectomeDB2025, EMBRACE (via LIANA), HPMR (via LIANA), LIANA consensus, LRdb, NicheNet v1, NicheNet v2, OmniPath ligrecextra, Ramilowski 2015, Raredon 2019, connectomeDB2020, iTALK; SLIT signalling; secreted signaling; Signaling by SLIT and NTRK-like protein; ligand-receptor; secreted ligand; literature supported; stimulation; SLIT; PMID 10102268, 15130495, 29317497, 16226035, 14761655, 31217826
SLIT3 (Slit homolog 3 protein): listed by Baccin 2019 (via LIANA), CellTalkDB, Cellinker (via LIANA), ConnectomeDB2025, EMBRACE (via LIANA), LIANA consensus, LRdb, NicheNet v2, OmniPath ligrecextra, Ramilowski 2015, connectomeDB2020, iTALK; secreted ligand; inferred from the human pair; literature supported; stimulation; PMID 11754167, 31180321, 29504949
OLFM2 (Noelin-2): listed by Baccin 2019 (via LIANA), CellTalkDB, Cellinker (via LIANA), EMBRACE (via LIANA), LIANA consensus, LRdb, NicheNet v2, OmniPath ligrecextra, Ramilowski 2015, iTALK; literature supported; PMID 26198319, 32196115, 16169070, 16713569
SLIT1 (Slit homolog 1 protein): listed by Cellinker (via LIANA), ConnectomeDB2025, ICELLNET (via LIANA), ICELLNET v2, LIANA consensus, NicheNet v2, connectomeDB2020; secreted ligand; inferred from the human pair; PMID 21600986, 30547091
ROBO1 (Roundabout homolog 1): listed by ConnectomeDB2025, NicheNet v1; predicted; PMID 12504588
ROBO2 (Roundabout homolog 2): listed by ConnectomeDB2025, connectomeDB2020; plasma membrane ligand; PMID 12504588
ICAM5 (Intercellular adhesion molecule 5): listed by NicheNet v1; predicted
NTN1 (Netrin-1): listed by NicheNet v1; predicted
NTN3 (Netrin-3): listed by NicheNet v1; predicted
SDK1 (Protein sidekick-1): listed by NicheNet v1; predicted